# Cytochrome c oxidase, mitochondrial

Organism: Bos taurus
Source: CORUM
Purification: far western blotting; coimmunoprecipitation
Reference: PMID 6303162

Cytochrome oxidase (COX) is the fourth complex ofthe mitochondrial respiratory chain. It transfers electrons fromferrocytochrome c to molecular oxygen.

Subunits (13):
- COX2 (cytochrome c oxidase subunit II): Cytochrome c oxidase subunit 2
- COX7B (cytochrome c oxidase subunit 7B): Cytochrome c oxidase subunit 7B, mitochondrial
- COX6A2 (cytochrome c oxidase subunit 6A2): Cytochrome c oxidase subunit 6A2, mitochondrial
- COX6C (cytochrome c oxidase subunit 6C): Cytochrome c oxidase subunit 6C
- COX7A1 (cytochrome c oxidase subunit 7A1): Cytochrome c oxidase subunit 7A1, mitochondrial
- COX4I1 (cytochrome c oxidase subunit 4I1): Cytochrome c oxidase subunit 4 isoform 1, mitochondrial
- COX6B1 (cytochrome c oxidase subunit 6B1): Cytochrome c oxidase subunit 6B1
- COX5B (cytochrome c oxidase subunit 5B): Cytochrome c oxidase subunit 5B, mitochondrial
- MT-CO1: Cytochrome c oxidase subunit 1
- COX8B (cytochrome c oxidase subunit 8B): Cytochrome c oxidase subunit 8B, mitochondrial
- MT-CO3: Cytochrome c oxidase subunit 3
- COX5A (cytochrome c oxidase subunit 5A): Cytochrome c oxidase subunit 5A, mitochondrial
- COX7C (cytochrome c oxidase subunit 7C): Cytochrome c oxidase subunit 7C, mitochondrial

Synonyms: Cytochrome c oxidase (EC 1.9.3.1), mitochondrial; Complex IV, heart; COX
Functions: generation of precursor metabolites and energy; aerobic respiration; protein binding; hydrogen transport; respiratory electron transport chain; mitochondrial inner membrane
